Decreased, Prostaglandin F2alpha synthesis, ovary
Key event 681, AOP-Wiki

Level of organisation: Organ
Organ: female gonad
Component: process prostaglandin biosynthetic process (GO:0001516), object prostaglandin F2alpha (CHEBI:15553), action decreased
Upstream events: Inhibition, Cyclooxygenase activity
Downstream events: Reduced, Prostaglandin F2alpha concentration, plasma

Part of:
- Cyclooxygenase inhibition leading to reproductive dysfunction via inhibition of pheromone release (AOP 101, as key event)